Curated chemical-gene interactions, Comparative Toxicogenomics Database
Organism: Cavia porcellus

The compound binds to protein:
- DRD2 (PMID 6147851)

Compound: Molindone (MeSH D008972)
